EC 3.2.1.78: mannan endo-1,4-beta-mannosidase (BRENDA) (part 5 of 7)
Reaction: Manbeta(1-4)Manbeta(1-4)Manbeta(1-4)Manbeta(1-4)Man + H2O = Manbeta(1-4)Manbeta(1-4)Man + Manbeta(1-4)Man

Katrolia, P.; Yan, Q.; Zhang, P.; Zhou, P.; Yang, S.; Jiang, Z. Gene cloning and enzymatic characterization of an alkali-tolerant endo-1,4-beta-mannanase from Rhizomucor miehei (2013), J. Agric. Food Chem., 61, 394-401.
Organisms: Rhizomucor miehei
Protein: gene RmMan5A
Substrates and products: guar gum + H2O -> mannobiose + mannotriose (product: mannobiose, mannotriose, and a mixture of various mannose-linked oligosaccharides); locust bean gum + H2O -> mannobiose + mannotriose (best substrate; product: mannobiose, mannotriose, and a mixture of various mannose-linked oligosaccharides); the enzyme shows requirement of four mannose residues for hydrolysis, and is also capable of catalyzing transglycosylation reactions
KM: Km values of the recombinant enzyme are 3.78 mg/ml for locust bean gum, and 7.75 mg/ml for guar gum
kcat: 4.77 s-1 for guar gum (pH 7.0, 55°C, recombinant enzyme); 14.9 s-1 for locust bean gum (pH 7.0, 55°C, recombinant enzyme)
Specific activity: 10760 µmol/min/mg (purified recombinant enzyme, pH 7.0, 55°C, substrate locust bean gum)
Subunits: x * 43000, recombinant enzyme, SDS-PAGE
Molecular weight: 43000 Da (x * 43000, recombinant enzyme, SDS-PAGE)
pH optimum: 7
pH range: 4-10 (activity range, recombinant enzyme, profile overview)
Temperature optimum: 55 °C
Temperature range: 30-80 °C (activity range, recombinant enzyme, profile overview)
pH stability: 4-10 (purified recombinant enzyme, 30 min, without substrate, over 80% activity remaining)
Thermal stability: 55 °C (purified recombinant enzyme, without substrate, stable up to, 90% activity remaning at 55°C after 30 min)
Cloning: gene RmMan5A, DNA and amino acid sequence determination and analysis, sequence comparisons, expression of His-tagged enzyme in Escherichia coli strain BL21
Purification: recombinant His-tagged enzyme from Escherichia coli strain BL21 by nickel affinity chromatography
Application: industry (the enzyme is highly useful in the food/feed, paper and pulp, and detergent industries)
Names used: endo-1,4-beta-mannanase; endo-acting beta-1,4-mannanase

Wang, Y.; Shi, P.; Luo, H.; Bai, Y.; Huang, H.; Yang, P.; Xiong, H.; Yao, B. Cloning, over-expression and characterization of an alkali-tolerant endo-beta-1,4-mannanase from Penicillium freii F63 (2012), J. Biosci. Bioeng., 113, 710-714.
Organisms: Penicillium freii, Penicillium freii F63
Protein: I3PML9 (gene man5F63) [Penicillium freii, Penicillium freii F63]
Substrates and products: locust bean gum + H2O -> mannobiose + mannotriose (product: 52.7% mannobiose, 18.1% mannotriose and 29.2% other unidentifiable oligosaccharides) [Penicillium freii, Penicillium freii F63]
Metals and ions: Co2+ (activates) [Penicillium freii]; Cu2+ (activates) [Penicillium freii]; Mn2+ (activates) [Penicillium freii]; poor effects by Na+, K+, Ag+, Li+, Ca2+, Ni2+ and EDTA at 1 mM [Penicillium freii]
Activators (+): 2-mercaptoethanol [Penicillium freii]
Inhibitors (-): Ag+ [Penicillium freii]; Cr3+ [Penicillium freii]; Hg2+ [Penicillium freii]; Mg2+ [Penicillium freii]; Ni2+ [Penicillium freii]; Pb2+ [Penicillium freii]; SDS [Penicillium freii]
KM: Km of the recombinant enzyme is 7.8 mg/ml for locust bean gum, pH 4.5, 50°C [Penicillium freii]
Specific activity: 47.5 µmol/min/mg (purified recombinant enzyme, pH 4.5, 50°C) [Penicillium freii]
Function: evolution (the enzyme belongs to the glycosyl hydrolase family 5, GH5) [Penicillium freii]
Localisation: the enzyme contains a putative 18-residue signal peptide [Penicillium freii]
Subunits: x * 72000, recombinant enzyme, SDS-PAGE, x * 43000, about, sequence calculation of the mature enzyme [Penicillium freii]
Molecular weight: 43000 Da (x * 72000, recombinant enzyme, SDS-PAGE, x * 43000, about, sequence calculation of the mature enzyme) [Penicillium freii]; 72000 Da (x * 72000, recombinant enzyme, SDS-PAGE, x * 43000, about, sequence calculation of the mature enzyme) [Penicillium freii]
pH optimum: 4.5 (recombinant enzyme) [Penicillium freii]
pH range: 4-9 (more than 77% of the maximal activity in the pH range of pH 4.0 to pH 7.0) [Penicillium freii]
Temperature optimum: 60 °C (recombinant enzyme) [Penicillium freii]
pH stability: 4-9 (purified reocmbinant enzyme, 37°C, 1 h, without substrate, more than 86% of the initial activity remaning) [Penicillium freii]; 11-12 (purified reocmbinant enzyme, 37°C, 1 h, without substrate, more than 40% of the initial activity remaning) [Penicillium freii]
Thermal stability: 37 °C (purified reocmbinant enzyme, pH 4.5, 2 h, no loss of activity) [Penicillium freii]; 50 °C (purified reocmbinant enzyme, pH 4.5, 90 min, loss of 50% activity) [Penicillium freii]; 60 °C (purified reocmbinant enzyme, pH 4.5, 30 min, complete loss of activity) [Penicillium freii]
Cloning: gene man5F63, DNA and amino acid sequence determination and analysis, sequence comparisons, cloning in Escherichia coli strain Trans1-T1, overexpression in Pichia pastoris strain GS115 and secretion to the culture medium [Penicillium freii]
Purification: recombinant extracellular enzyme from Pichia pastoris strain GS115 culture supernatant by ultrafiltration [Penicillium freii]
Names used: endo-beta-1,4-mannanase [Penicillium freii]

Vu, T.T.; Quyen, D.T.; Dao, T.T.; Nguyen, S.l.e.T. Cloning, high-level expression, purification, and properties of a novel endo-beta-1,4-mannanase from Bacillus subtilis G1 in Pichia pastoris (2012), J. Microbiol. Biotechnol., 22, 331-338.
Organisms: Bacillus subtilis, Bacillus subtilis G1
Protein: gene manA [Bacillus subtilis, Bacillus subtilis G1]
Inhibitors (-): acetone [Bacillus subtilis]; Co2+ [Bacillus subtilis]; EDTA [Bacillus subtilis]; ethanol [Bacillus subtilis]; Hg2+ [Bacillus subtilis]; methanol [Bacillus subtilis]; n-butanol (complete inhibition at 20-30% v/v) [Bacillus subtilis]; Pb2+ [Bacillus subtilis]; SDS (complete inhibition at 0.25-1.0% w/v) [Bacillus subtilis]; Triton X-100 [Bacillus subtilis]; Tween 20 [Bacillus subtilis]
Specific activity: 2718 µmol/min/mg (purified recombinant enzyme, pH 6.5, 45°C) [Bacillus subtilis]
Subunits: x * 41000, recombinant enzyme, SDS-PAGE [Bacillus subtilis]
Molecular weight: 41000 Da (x * 41000, recombinant enzyme, SDS-PAGE) [Bacillus subtilis]
pH optimum: 6.5 (recombinant enzyme) [Bacillus subtilis]
Temperature optimum: 45 °C (recombinant enzyme) [Bacillus subtilis]
pH stability: 5-9 (purified recombinant enzyme, 50°C, 8 h, stable at) [Bacillus subtilis]
Thermal stability: 50 °C (purified recombinant enzyme, pH 5.0-9.0, 8 h, stable at) [Bacillus subtilis]
Cloning: gene man5A, DNA and amino acid sequence determination and analysis, recombinant expression in Pichia pastoris strain GS115 [Bacillus subtilis]
Purification: recombinant enzyme from Pichia pastoris strain GS115 [Bacillus subtilis]
Application: agriculture (the recombinant enzyme can be an additive in the feed for monogastric animals) [Bacillus subtilis]
Names used: endo-beta-1,4-mannanase [Bacillus subtilis]

Guo, N.; Zheng, J.; Wu, L.; Tian, J.; Zhou, H. Engineered bifunctional enzymes of endo-1,4-beta-xylanase/endo-1,4-beta-mannanase were constructed for synergistically hydrolyzing hemicellulose (2013), J. Mol. Catal. B, 97, 311-318.
Organisms: Aspergillus niger, Aspergillus niger CBS 513.88
Protein: man26A (A2R6F5) (gene An15g07760) [Aspergillus niger, Aspergillus niger CBS 513.88]
Post-translational modification: glycoprotein deglycosylation by endo-beta-N-acetylglucosaminidase H [Aspergillus niger]
Variants: construction of a chimeric enzyme of xylanase and mannanase with higher catalytic efficiency and improved properties, the two enzymes are fused together with twelve fusion types [Aspergillus niger]
Temperature optimum: 45 55 recombinant chimeric enzymes [Aspergillus niger]
pH stability: 2.2 11 purified recombinant chimeric enzymes display similar high pH stability as the wild-type mannanase with over 80% activity in this range, profiles overview [Aspergillus niger]
Cloning: gene An15g07760, cloning in Escherichia coli, and expression of recombinant chimeric xylanase/mannanase fusion enzymes in Pichia pastoris strain X33 using GAP promoter, secretion to the medium [Aspergillus niger]
Purification: recombinant chimeric enzymes from Pichia pastoris strain X33 culture supernatant by ammonium sulfate fractionation and gel filtration [Aspergillus niger]
Names used: Beta-mannanase [Aspergillus niger]; endo-1,4-beta-mannanase [Aspergillus niger]; Man [Aspergillus niger]; mannan endo-1,4-beta-mannanase [Aspergillus niger]
KM (mM): kinetics of recombinant chimeric enzymes, overview [Aspergillus niger]
Specific activity (µmol/min/mg): 768.5 1249 purified recombinant chimeric enzymes, pH 5.0, 50°C [Aspergillus niger]
Temperature Range [°C]: 10 80 activity range, recombinant chimeric enzymes, profiles overview [Aspergillus niger]
Temperature Stability [°C]: 10 80 varying residual activities of recombinant chimeric enzymes, overview [Aspergillus niger]
pH Optimum: 5 recombinant chimeric enzymes [Aspergillus niger]
pH Range: 2 7 activity range, recombinant chimeric enzymes, profiles overview [Aspergillus niger]

dos Santos, C.; Paiva, J.; Meza, A.; Cota, J.; Alvarez, T.; Ruller, R.; Prade, R.; Squina, F.; Murakami, M. Molecular insights into substrate specificity and thermal stability of a bacterial GH5-CBM27 endo-1,4-beta-D-mannanase (2012), J. Struct. Biol., 177, 469-476.
Organisms: Thermotoga petrophila, Thermotoga petrophila RKU-1
Protein: Tpet_1542 (A5IMX7) (gene Tpet_1542) [Thermotoga petrophila, Thermotoga petrophila RKU-1]
Natural substrates and products: the enzyme catalyzes the hydrolysis of beta-1,4-mannoside linkages in various mannan-containing polysaccharides, such as glucomannans and galactomannans. Protein-ligand interactions from crystal structure analysis, circular dichroism spectroscopy, overview [Thermotoga petrophila, Thermotoga petrophila RKU-1]
Function: evolution (the enzyme belongs to the glycosyl hydrolase family 5, GH5) [Thermotoga petrophila]; the structure of the catalytic domain reveals a canonical (alpha/beta)8-barrel scaffold surrounded by loops and short helices that form the catalytic interface, subsites forming the active-site cleft with residues W134, E198, R200, E235, H283 and W284 are directly involved in glucose binding, structure analysis of full-length enzyme and catalytic domain, overview [Thermotoga petrophila]
Subunits: the two-domain enzyme encompasses a GH5 catalytic domain with a C-terminal CBM27 accessory domain, structure analysis and comparisons, overview [Thermotoga petrophila]
Thermal stability: the CBM27 accessory domain is critical for thermal stability, it reduces the melting temperature from 100°C to 88°C [Thermotoga petrophila]
Crystal structure: purified recombinant isolated His-tagged catalytic domain in apoform and complexed with iodine, glucose, maltose, and maltose + gycerol, sitting drop vapor diffusion method, mixing of 0.0005 ml of 12 mg/ml protein in 25 mM Tris-HCl, pH 7.5, with 0.0005 ml of precipitant solution containing 0.1 M citrate, pH 5.5, 1 M ammonium phosphate, and 0.2 M sodium chloride, 20°C, soaking of crystals in ligand solutions, X-ray diffraction structure determination and analysis at 1.40-1,92 A resolution [Thermotoga petrophila]
Cloning: gene Tpet_1542, recombinant expression of His-tagged full-length enzyme and isolated catalytic domain in Escerichia coli strain BL21(DE3)DELTASlyD [Thermotoga petrophila]
Purification: recombinant His-tagged full-length enzyme and isolated catalytic domain from Escerichia coli strain BL21(DE3)DELTASlyD by nickel affinity chromatography, gel filtration, and ultrafiltration [Thermotoga petrophila]
Names used: Beta-mannanase [Thermotoga petrophila]; endo-1,4-beta-D-mannanase [Thermotoga petrophila]; GH5-CBM27 [Thermotoga petrophila]; TpMan [Thermotoga petrophila]

Ghosh, A.; Verma, A.K.; Tingirikari, J.R.; Shukla, R.; Goyal, A. Recovery and purification of oligosaccharides from copra meal by recombinant endo-beta-mannanase and deciphering molecular mechanism involved and its role as potent therapeutic agent (2015), Mol. Biotechnol., 57, 111-127.
Organisms: Acetivibrio thermocellus, Acetivibrio thermocellus ATCC 27405
Substrates and products: production of mannooligosaccharides from pretreated and defatted copra meal hydrolysis by the enzyme [Acetivibrio thermocellus, Acetivibrio thermocellus ATCC 27405]
Function: catalytic residues are Glu181 as catalytic acid/base and Glu288 as nucleophile, molecular docking study with different manno-configured ligands from mannobiose to mannohexose as well as galactomannan. The ability to accommodate larger ligand molecules in the active site of CtManT is probably due to the long loops enclosing the active site that provides the depth of the cavity, structure overview [Acetivibrio thermocellus]
Subunits: the three-dimensional enzyme structure contains a (beta/alpha)8 TIM barrel folding motif [Acetivibrio thermocellus]
pH optimum: 6.9 (assay at) [Acetivibrio thermocellus]
Temperature optimum: 60 °C (assay at) [Acetivibrio thermocellus]
Application: medicine (mixed maltooligosacchrides produced by the enzyme exhibit in vitro anti-tumorigenic activity on human colon cancer HT29 cells) [Acetivibrio thermocellus]
Names used: CtManf [Acetivibrio thermocellus]; endo-beta-(1->4)-mannanase [Acetivibrio thermocellus]; endo-beta-mannanase [Acetivibrio thermocellus]; endo-mannanase [Acetivibrio thermocellus]

da Silva, V.M.; Colussi, F.; de Oliveira Neto, M.; Braz, A.S.; Squina, F.M.; Oliveira, C.L.; Garcia, W. Modular hyperthermostable bacterial endo-beta-1,4-mannanase: molecular shape, flexibility and temperature-dependent conformational changes (2014), PLoS ONE, 9, e92996.
Organisms: Thermotoga petrophila, Thermotoga petrophila RKU-1
Protein: Tpet_1542 (A5IMX7) (isolated from the Kubiki oil reservoir in Niigata (Japan)) [Thermotoga petrophila, Thermotoga petrophila RKU-1]
Function: the enzyme is composed of three distinct domains and shows some level of molecular flexibility in solution, nevertheless it has a preferred conformation, which can be described by the rigid-body modeling procedure, structure analysis. The enzyme contains a linker with a compact structure that occupies a small volume with respect to its large number of amino acids, role of the length and flexibility of the linker on the spatial arrangement of the constitutive domains. The linker can optimize the geometry between the other two domains with respect to the substrate at high temperatures. The hydrodynamic radii of full-length enzyme and single catalytic domain are independent of protein concentration over the range 0.5 to 8 mg/ml at 20°C and pH 6 [Thermotoga petrophila]; physiological function (the enzyme beta-mannanase is responsible for the cleavage of beta-1,4-linked internal linkages of the mannan polymer to produce new chain ends) [Thermotoga petrophila]
Source tissue: the temperature range for growth is 47-88°C with an optimum at 80°C [Thermotoga petrophila]
Subunits: the enzyme shows some level of molecular flexibility in solution and is composed of three distinct domains, a GH5 catalytic domain (373 amino acid residues) and a carbohydrate-binding domain (172 amino acid residues) connected through a linker (102 amino acid residues). Secondary structure, overview [Thermotoga petrophila]
pH optimum: 4.5-6.5 [Thermotoga petrophila]
Temperature optimum: 81-93 °C [Thermotoga petrophila]
Temperature range: 40-100 °C (activity range, profile overview) [Thermotoga petrophila]
Thermal stability: 85 °C (pH 6.0, the full-length enzyme is completely stable, while the isolated catalytic domain starts to precipitate) [Thermotoga petrophila]
Crystal structure: purified recombinant His-tagged full-length enzyme and catalytic domain, X-ray diffraction structure determination and analysis by dynamic light scattering and small-angle X-ray scattering. molecular modelling [Thermotoga petrophila]
Cloning: recombinant expression of His-tagged full-length enzyme and catalytic domain [Thermotoga petrophila]
Purification: recombinant His-tagged full-length enzyme and catalytic domain by nickel affinity chromatography [Thermotoga petrophila]
Names used: Beta-mannanase [Thermotoga petrophila]; endo-beta-1,4-mannanase [Thermotoga petrophila]; TpMan [Thermotoga petrophila]

Kim, M.K.; An, Y.J.; Song, J.M.; Jeong, C.S.; Kang, M.H.; Kwon, K.K.; Lee, Y.H.; Cha, S.S. Structure-based investigation into the functional roles of the extended loop and substrate-recognition sites in an endo-beta-1,4-D-mannanase from the Antarctic springtail, Cryptopygus antarcticus (2014), Proteins, 82, 3217-3223.
Organisms: Cryptopygus antarcticus
Protein: B4XC07
Substrates and products: mannopentaose + H2O -> mannose + mannotetraose
Function: evolution (the enzyme belongs to the glycosyl hydrolae famiyl 5, GH5); the enzyme has an extended loop that alters topography of the active site, structural and mutational analyses, overview. The extended loop is linked to the cold-adapted enzymatic activity, structure of mannose-recognition subsites. Glu181 and Glu312 are highly conserved catalytic residues, Glu181 is the catalytic acid/base, and Glu312 is the nucleophile. Trp341, which is located in the vicinity of the catalytic residues, acts as a hydrophobic platform for sugar binding in catalytic site, the enzyme also has a second mannan binding site. Sequence comparisons, overview
Subunits: the enzyme adopts a TIM (beta/alpha)8-barrel fold
Temperature optimum: 30 °C (cold-adapted beta-mannanase)
Temperature range: 60 °C (the enzyme shows 20-40% of its maximum activity at 0-4°C and has its optimum at 30°C, about 10% of maximal activity at 50-60°C, inactivation at 70°C, profile overview)
Crystal structure: enzyme in apoform and in complex with mannopentaose, the precipitant solution contains 25% w/v PEG 3350, 0.1 M Tris-HCl, pH 8.5, X-ray diffraction structure determination and analysis, modelling
Names used: beta-1,4-D-mannanase; CaMan; cold-adapted beta-mannanase; endo-beta-1,4-D-mannanase

Katsimpouras, C.; Dimarogona, M.; Petropoulos, P.; Christakopoulos, P.; Topakas, E. A thermostable GH26 endo-beta-mannanase from Myceliophthora thermophila capable of enhancing lignocellulose degradation (2016), Appl. Microbiol. Biotechnol., 100, 8385-8397 .
Organisms: Thermothelomyces thermophilus
Protein: Man26A (G2Q4H7) (glycoside hydrolase family 26 protein)
Substrates and products: beta-mannan + H2O -> ?; carob galactomannan + H2O -> ?; konjac glucomannan + H2O -> ?; Manbeta(1-4)Manbeta(1-4)Manbeta(1-4)Man + H2O -> ?; Manbeta(1-4)Manbeta(1-4)Manbeta(1-4)Manbeta(1-4)Man + H2O -> Manbeta(1-4)Manbeta(1-4)Manbeta(1-4)Man + mannose; Manbeta(1-4)Manbeta(1-4)Manbeta(1-4)Manbeta(1-4)Manbeta(1-4)Man + H2O -> Manbeta(1-4)Manbeta(1-4)Manbeta(1-4)Man + Manbeta(1-4)Man; no activity against barley beta-glucan, birchwood xylan, and low viscosity carboxymethyl cellulose
Metals and ions: Co2+ (5 mM, 123% of initial activity); Cu2+ (5 mM, 121% of initial activity); Ni2+ (5 mM, 115% of initial activity)
Inhibitors (-): Ag+ (5 mM, complete loss of activity); presence of Ca2+, Na+, Mg2+, Mn2+, urea, and EDTA does not affect catalytic activity; Zn2+ (5 mM, partial loss of activity)
KM: for carob galactomannan (Km value 2.22 mg/ml, pH 5.0, 60°C); for konjac glucomannan (Km value 3.22 mg/ml, pH 5.0, 60°C)
kcat/KM: for carob galactomannan (kcat/Km value 8022 ml/mg/s, pH 5.0, 60°C); for konjac glucomannan (kcat/Km value 8855 ml/mg/s, pH 5.0, 60°C)
Specific activity: 182 µmol/min/mg (substrate beta-mannan, pH 5.0, 60°C); 220 µmol/min/mg (substrate carob galactomannan, pH 5.0, 60°C); 312 µmol/min/mg (substrate konjac glucomannan, pH 5.0, 60°C)
Post-translational modification: glycoprotein (treatment with EndoH leads to a mass reduction of 7000 Da)
Subunits: x * 60000, SDS-PAGE of recombinant protein, x * 50605, calculated
pH optimum: 6
pH range: 5-9 (more than 90% of maximum activity)
Temperature optimum: 60 °C
pI: 3.6 (isoelectric focusing); 4.4 (calculated)
pH stability: 4-10 (24 h, more than 88% residual activity)
Thermal stability: 60 °C (half-life 14.4 h); 65 °C (half-life 35.3 min)
Crystal structure: homology modeling of structure
Cloning: expression in Pichia pastoris
Purification: recombinant protein
Application: degradation (the addition of Man26A as a supplement to the commercial enzyme mixture Celluclast 1.5 L and Novozyme 188 results in enhanced enzymatic hydrolysis of pretreated beechwood sawdust, the release of total reducing sugars and glucose is improved by 13 and 12%, respectively)
Names used: em26a; Man26A; MYCTH_99077

Duruksu, G.; Ozturk, B.; Biely, P.; Bakir, U.; Ogel, Z. Cloning, expression and characterization of endo-beta-1,4-mannanase from Aspergillus fumigatus in Aspergillus sojae and Pichia pastoris (2009), Biotechnol. Prog., 25, 271-276 .
Organisms: Aspergillus fumigatus, Aspergillus fumigatus ATCC MYA-4609
Protein: manF (Q4WBS1) [Aspergillus fumigatus, Aspergillus fumigatus ATCC MYA-4609]
Subunits: x * 60000, SDS-PAGE [Aspergillus fumigatus]
pH optimum: 4.5 (recombinant enzyme expressed in Aspergillus sojae) [Aspergillus fumigatus]; 5.2 (recombinant enzyme expressed in Pichia pastoris) [Aspergillus fumigatus]
Temperature optimum: 45 °C (recombinant enzyme expressed in Pichia pastoris) [Aspergillus fumigatus]; 60 °C (recombinant enzyme expressed in Aspergillus sojae) [Aspergillus fumigatus]
pH stability: 3.5-8.5 [Aspergillus fumigatus]
Cloning: expression in in Aspergillus sojae and Pichia pastoris [Aspergillus fumigatus]
Names used: ManF [Aspergillus fumigatus]

Singh, S.; Pillay, B.; Dilsook, V.; Prior, B.A. Production and properties of hemicellulases by a Thermomyces lanuginosus strain (2000), J. Appl. Microbiol., 88, 975-982 .
Organisms: Thermomyces lanuginosus, Thermomyces lanuginosus SSBP
Substrates and products: locust bean gum + H2O -> ? [Thermomyces lanuginosus, Thermomyces lanuginosus SSBP]
Function: physiological function (strain is not an effective producer of mannan-degrading enzymes. Oat spelt xylan is the best inducer of mannanase, feruloyl esterase, arabinofuranosidase, glucosidase and acetyl xylan esterase) [Thermomyces lanuginosus]
Localisation: extracellular [Thermomyces lanuginosus]
pH optimum: 5 [Thermomyces lanuginosus]
pH range: 5-8 (more than 90% of maximum activity) [Thermomyces lanuginosus]
Temperature optimum: 60 °C [Thermomyces lanuginosus]
Thermal stability: 60 °C (30 min, stable up to) [Thermomyces lanuginosus]

Fusco, F.A.; Ronca, R.; Fiorentino, G.; Pedone, E.; Contursi, P.; Bartolucci, S.; Limauro, D. Biochemical characterization of a thermostable endomannanase/endoglucanase from Dictyoglomus turgidum (2018), Extremophiles, 22, 131-140 .
Organisms: Dictyoglomus turgidum, Dictyoglomus turgidum DSM 6724
Protein: Dtur_0671 (B8DZM3) (bifunctional endo-1,4-beta-mannanase/endoglucanase, EC 3.2.1.78/EC 3.2.1.4, respectively) [Dictyoglomus turgidum, Dictyoglomus turgidum DSM 6724]
Substrates and products: carob glucomannan + H2O -> ? (13% of the activity with konjac glucomannan) [Dictyoglomus turgidum, Dictyoglomus turgidum DSM 6724]; guar galactomannan + H2O -> ? (1.4% of the activity with konjac glucomannan) [Dictyoglomus turgidum, Dictyoglomus turgidum DSM 6724]; konjac glucomannan + H2O -> ? [Dictyoglomus turgidum, Dictyoglomus turgidum DSM 6724]; enzyme shows high endo-beta-1,4-mannanase activity versus various mannans, but low endo-beta-1,4 glucanase activity towards carboxymethylcellulose, andd negligible activity towards glucomannans [Dictyoglomus turgidum, Dictyoglomus turgidum DSM 6724]
Inhibitors (-): Ag+ (1 mM, 12% residual activity) [Dictyoglomus turgidum]; Cu2+ (1 mM, 8% residual activity) [Dictyoglomus turgidum]; Fe3+ (1 mM, 42% residual activity) [Dictyoglomus turgidum]; Mg2+ (1 mM, 34% residual activity) [Dictyoglomus turgidum]; not inhibitory: EDTA, dithiothreitol [Dictyoglomus turgidum]; SDS (0.5%, 1% residual activity) [Dictyoglomus turgidum]; Triton X-100 (0.5%, 44% residual activity) [Dictyoglomus turgidum]; Tween 20 (0.5%, 77% residual activity) [Dictyoglomus turgidum]
KM: for konjac glucomannan (Km value 4.7 mg/ml, pH 5.4, 70°C) [Dictyoglomus turgidum]
Specific activity: 215 µmol/min/mg (substrate konjac glucomannan, pH 5.4, 70°C) [Dictyoglomus turgidum]
Subunits: monomer (1 * 40000, SDS-PAGE, 1 * 40457, calculated) [Dictyoglomus turgidum]
Molecular weight: 43000 Da (gel filtration) [Dictyoglomus turgidum]
pH optimum: 5.4 [Dictyoglomus turgidum]
Temperature optimum: 70 °C [Dictyoglomus turgidum]
pH stability: 5-9 (1 h, 90% residual activity) [Dictyoglomus turgidum]
Thermal stability: 70 °C (2 h, 50% residual activtiy) [Dictyoglomus turgidum]; 88 °C (melting temperature) [Dictyoglomus turgidum]
Cloning: expression in Escherichia coli [Dictyoglomus turgidum]
Names used: CelB [Dictyoglomus turgidum]; Dtur_0671 [Dictyoglomus turgidum]

Vanfossen, A.L.; Lewis, D.L.; Nichols, J.D.; Kelly, R.M. Polysaccharide degradation and synthesis by extremely thermophilic anaerobes (2008), Ann. N.Y. Acad. Sci., 1125, 322-337 .
Organisms: Caldicellulosiruptor saccharolyticus
Protein: manA (P22533)
Molecular weight: 146900 Da
Names used: Beta-mannanase

Gibbs, M.D.; Saul, D.J.; Lüthi, E.; Bergquist, P.L. The beta-mannanase from "Caldocellum saccharolyticum" is part of a multidomain enzyme (1992), Appl. Environ. Microbiol., 58, 3864-3867 .
Organisms: Caldicellulosiruptor saccharolyticus
Protein: manA (P22533)
Substrates and products: mannan + H2O -> ? (the amino-terminal catalytic domain has beta-mannanase activity, and the carboxy-terminal domain acts as an endoglucanase)
Names used: ManA

Rosengren, A.; Hägglund, P.; Anderson, L.; Pavon-Orozco, P.; Peterson-Wulff, R.; Nerinckx, W.; Stalbrand, H. The role of subsite 2 of the Trichoderma reesei beta-mannanase TrMan5A in hydrolysis and transglycosylation (2012), Biocatal. Biotransform., 30, 338-352 .
Organisms: Trichoderma reesei
Protein: man1 (Q99036)
Substrates and products: 4-methylumbelliferyl mannotrioside + H2O -> 4-methylumbelliferone + mannotriose; locust bean gum + H2O -> ?; mannohexaose + H2O -> ?; mannopentaose + H2O -> ?; mannotetraose + H2O -> ? (the wild-type enzyme produces mannobiose as dominant product from mannotetraose. The R171K mutant enzyme produces mannotriose and mannose); the wild-type enzyme can perform transglycosylation on to saccharide acceptors while the R171K mutant cannot Wild-type and mutant enzyme show the ability to perform alcoholysis reactions with methanol and butanol, forming new beta-linked glycoconjugates. It appears that the wild-type enzyme produces mainly mannobiose conjugates using mannotetetraoses substrate, while in contrast the R171K mutant produces mainly mannotriose conjugates, due to the altered subsite binding
KM: 0.05 mM for mannohexaose (pH 40°C, pH 4.5, wild-type enzyme); 0.08 mM for Mannopentaose (pH 40°C, pH 4.5, wild-type enzyme); 0.25 mM for 4-methylumbelliferyl mannotrioside (pH 40°C, pH 4.5, wild-type enzyme); 0.31 mM for Mannotetraose (pH 40°C, pH 4.5, wild-type enzyme); 0.34 mM for mannohexaose (pH 40°C, pH 4.5, mutant enzyme R171K); 0.46 mM for 4-methylumbelliferyl mannotrioside (pH 40°C, pH 4.5, mutant enzyme R171K); 0.6 mM for locust bean gum (pH 40°C, pH 4.5, wild-type enzyme); 1.3 mM for locust bean gum (pH 40°C, pH 4.5, mutant enzyme R171K); 1.7 mM for Mannopentaose (pH 40°C, pH 4.5, mutant enzyme R171K); 10.6 mM for Mannotetraose (pH 40°C, pH 4.5, mutant enzyme R171K)
kcat: 0.01 s-1 for 4-methylumbelliferyl mannotrioside (pH 40°C, pH 4.5, mutant enzyme R171K); 0.03 s-1 for 4-methylumbelliferyl mannotrioside (pH 40°C, pH 4.5, wild-type enzyme); 2-8 s-1 for mannohexaose (pH 40°C, pH 4.5, mutant enzyme R171K); 3 s-1 for Mannotetraose (pH 40°C, pH 4.5, mutant enzyme R171K); 6 s-1 for Mannotetraose (pH 40°C, pH 4.5, wild-type enzyme); 11 s-1 for Mannopentaose (pH 40°C, pH 4.5, mutant enzyme R171K); 13 s-1 for Mannopentaose (pH 40°C, pH 4.5, wild-type enzyme); 20 s-1 for mannohexaose (pH 40°C, pH 4.5, wild-type enzyme); 240 s-1 for locust bean gum (pH 40°C, pH 4.5, wild-type enzyme); 260 s-1 for locust bean gum (pH 40°C, pH 4.5, mutant enzyme R171K)
kcat/KM: 0.02 mM-1 s-1 for 4-methylumbelliferyl mannotrioside (pH 40°C, pH 4.5, mutant enzyme R171K); 0.12 mM-1 s-1 for 4-methylumbelliferyl mannotrioside (pH 40°C, pH 4.5, wild-type enzyme); 0.28 mM-1 s-1 for Mannotetraose (pH 40°C, pH 4.5, mutant enzyme R171K); 6.5 mM-1 s-1 for Mannopentaose (pH 40°C, pH 4.5, mutant enzyme R171K); 19.4 mM-1 s-1 for Mannotetraose (pH 40°C, pH 4.5, wild-type enzyme); 82.4 mM-1 s-1 for mannohexaose (pH 40°C, pH 4.5, mutant enzyme R171K); 163 mM-1 s-1 for Mannopentaose (pH 40°C, pH 4.5, wild-type enzyme); 200 mM-1 s-1 for locust bean gum (pH 40°C, pH 4.5, mutant enzyme R171K); 400 mM-1 s-1 for locust bean gum (pH 40°C, pH 4.5, wild-type enzyme); 400 mM-1 s-1 for mannohexaose (pH 40°C, pH 4.5, wild-type enzyme)
Variants: R171K (the mutant displays retained activity on polymeric galactomannan but reduced activity on oligosaccharides due to an increase of Km. While the wild-type enzyme produces mannobiose as dominant product from mannotetraose, the R171K mutant enzyme produces mannotriose and mannose. The preferred productive binding mode of mannotetraose is shifted from subsite -2 to +2 in the wild-type to subsite -3 to +1 in the R171K mutant. The wild-type enzyme can perform transglycosylation on to saccharide acceptors while the R171K mutant cannot. Wild-type and mutant enzyme show the ability to perform alcoholysis reactions with methanol and butanol, forming new beta-linked glycoconjugates. It appears that the wild-type enzyme produces mainly mannobiose conjugates using mannotetetraoses substrate, while in contrast the R171K mutant produces mainly mannotriose conjugates, due to the altered subsite binding)
Cloning: expression of wild-type and mutant enzyme in Pichia pastoris
Names used: endo-1,4-beta-D-mannanase; TrMan5A

Gibbs, M.; Elinder, A.; Reeves, R.; Bergquist, P. Sequencing, cloning and expression of a beta-1,4-mannanase gene, manA, from the extremely thermophilic anaerobic bacterium, Caldicellulosiruptor Rt8B.4 (1996), FEMS Microbiol. Lett., 141, 37-43 .
Organisms: Caldicellulosiruptor saccharolyticus
Protein: manA (P77847) (closely related to Caldicellulosiruptor sp. Rt8B.4)
Substrates and products: locust bean gum + H2O -> ?
pH optimum: 6-6.5 (substrate: locust bean gum)
Temperature optimum: 60-65 °C (substrate: locust bean gum, pH 6.5)
Temperature range: 40-70 °C (40°C: about 45% of maximal activity, 70°C: about 55% of maximal activity)
Names used: ManA

Ma, L.; Ma, Q.; Cai, R.; Zong, Z.; Du, L.; Guo, G.; Zhang, Y.; Xiao, D. Effect of beta-mannanase domain from Trichoderma reesei on its biochemical characters and synergistic hydrolysis of sugarcane bagasse (2018), J. Sci. Food Agric., 98, 2540-2547 .
Organisms: Trichoderma reesei, Trichoderma reesei RUT C-30
Protein: man1 (Q99036) [Trichoderma reesei, Trichoderma reesei RUT C-30]
Substrates and products: locust bean gum + H2O -> ? [Trichoderma reesei, Trichoderma reesei RUT C-30]
Function: metabolism (key enzyme for hydrolyzing mannan, a major constituent of hemicellulose) [Trichoderma reesei]
Expression: two truncated genes (Man1DELTACBM lacking carbohydrate-binding module domain and Man1DELTALCBM lacking linker and CBM domains) from Trichoderma reesei Rut C30 are cloned and expressed in Pichia pastoris. The expression efficiency is improved after truncating carbohydrate-binding module. Activities of Man1 and Man1DELTACBM in the culture supernatant after 168 h of induction are 34.5 and 42.9 U/ml. A value of 0.36 U/ml is detected for Man1DELTALCBM (lacking carbohydrate-binding module and linker). Man1 shows higher thermostability than Man1DELTACBM at low temperature, whereas Man1DELTACBM has a higher specificity for galactomannan (Km: 2.5 mg/ml) than Man1 (Km: 4.0 mg/mL) [Trichoderma reesei]
Cloning: the full-length gene (Man1) and two truncated genes (Man1DELTACBM lacking CBM domain and Man1DELTALCBM lacking linker and CBM domains) from Trichoderma reesei Rut C30 are cloned and expressed in Pichia pastoris [Trichoderma reesei]